MNXR199091: 8-amino-7-oxononanoate carboxylating dehydrogenase

Reaction: NADH (MNXM10) + H(+) (MNXM1) + (8S)-8-amino-7-oxononanoate (MNXM726864) + Protein lysine (MNXM729229) = [Protein]-N6-[(2S,3R)-2-amino-8-carboxyoctan-3-yl]-L-lysine (MNXM1562505) + NAD(+) (MNXM8) + H2O (WATER)
Mass and charge balanced.
Compounds:
- NADH (MNXM10; chebi:57945), C21H27N7O14P2, charge -2, SMILES NC(=O)C1=CN([C@@H]2O[C@H](COP(=O)([O-])OP(=O)([O-])OC[C@H]3O[C@@H](N4C=NC5=C4N=CN=C5N)[C@H](O)[C@@H]3O)[C@@H](O)[C@H]2O)C=CC1
- H(+) (MNXM1; mnx:PROTON), H, charge 1, SMILES [H+]
- (8S)-8-amino-7-oxononanoate (MNXM726864; chebi:149468), C9H17NO3, charge 0, SMILES C[C@H]([NH3+])C(=O)CCCCCC(=O)[O-]
- Protein lysine (MNXM729229; keggC:C02188), C7H13N3O2*2, charge 0, SMILES [*]NC(=O)[C@H](CCCCN)NC([*])=O
- [Protein]-N6-[(2S,3R)-2-amino-8-carboxyoctan-3-yl]-L-lysine (MNXM1562505; keggC:C22465), C16H30N4O4*2, charge 0, SMILES [*]NC(=O)[C@H](CCCCN[C@H](CCCCCC(=O)O)[C@H](C)N)NC([*])=O
- NAD(+) (MNXM8; chebi:57540), C21H26N7O14P2, charge -1, SMILES NC(=O)C1=CC=C[N+]([C@@H]2O[C@H](COP(=O)([O-])OP(=O)([O-])OC[C@H]3O[C@@H](N4C=NC5=C4N=CN=C5N)[C@H](O)[C@@H]3O)[C@@H](O)[C@H]2O)=C1
- H2O (WATER; mnx:WATER), H2O, charge 0, SMILES [H]O[H]
EC numbers: 2.6.1.121 (8-amino-7-oxononanoate carboxylating dehydrogenase)

The same reaction in each source database:
- KEGG R12952: (8S)-8-Amino-7-oxononanoate + Protein lysine + NADH + H+ <=> [Protein]-N6-[(2S,3R)-2-amino-8-carboxyoctan-3-yl]-L-lysine + H2O + NAD+
